Organism: Saccharomyces cerevisiae S288C
EC: 2.7.1.158

## Function
Has kinase activity and phosphorylates inositol-1,3,4,5,6-pentakisphosphate (Ins(1,3,4,5,6)P5) to produce 1,2,3,4,5,6-hexakisphosphate (InsP6), also known as phytate.

## Reactions catalysed
5-Diphosphoinositol pentakisphosphate + Adenosine triphosphate => Myo-inositol hexakisphosphate + Adenosine diphosphate + Hydrogen Ion

Enzyme or complex: inositol polyphosphate kinase (IPK1, UniProt Q06667)